Reactions with no subsystem in Homo sapiens (part 3 of 12)
Subsystem of Bordbar2010_Macrophage_Metabolism (BioModels MODEL1011090001), a genome-scale metabolic model of Homo sapiens. It holds 1826 reactions.

- Phosphatidylethanolamine (homo sapiens) + ser-L <-> Ethanolamine + Phosphatidylserine (homo sapiens) in the cytoplasm. Phosphatidylserine synthase homo sapiens, no gene assigned.
- ATP C10H12N5O13P3 + Ethanolamine -> ADP C10H12N5O10P2 + Ethanolamine phosphate C2H7NO4P + H+ in the cytoplasm. Ethanolamine kinase (EC 2.7.1.82), no gene assigned.
- Ethanolamine phosphate C2H7NO4P + H2O -> Ethanolamine + Phosphate in the cytoplasm. Ethanolamine phosphate phosphatase (EC 3.1.3.75), no gene assigned.
- ATP C10H12N5O13P3 + gln-L + H2O + UTP C9H11N2O15P3 -> ADP C10H12N5O10P2 + CTP C9H12N3O14P3 + glu-L + 2 H+ + Phosphate in the cytoplasm. CTP synthase (glutamine) (EC 6.3.4.2), no gene assigned.
- Alpha-D-Galactose 1-phosphate + H+ + UTP C9H11N2O15P3 <-> Diphosphate + UDPgalactose in the cytoplasm. Galactose 1 phosphate uridylyltransferase (EC 2.7.7.10, 2.7.7.64), no gene assigned.
- Galactosyl glucosyl ceramide + UDPgalactose -> H+ + Trihexosyl ceramide (homo sapiens) + UDP C9H11N2O12P2 in the cytoplasm. Lactosylceramide 4-alpha-galactosyltransferase, no gene assigned.
- UDPglucose <-> UDPgalactose in the cytoplasm. UDPglucose 4-epimerase (EC 5.1.3.2), no gene assigned.
- Alpha-D-Galactose 1-phosphate + UDPglucose <-> D-Glucose 1-phosphate + UDPgalactose in the cytoplasm. UDPglucose--hexose-1-phosphate uridylyltransferase (EC 2.7.7.12), no gene assigned.
- D-Glucose 1-phosphate + H+ + UTP C9H11N2O15P3 <-> Diphosphate + UDPglucose in the cytoplasm. GALU, no gene assigned.
- Tyr-ggn + 8 UDPglucose -> Primed glycogenin (glycogenin-8[1,4-Glc]) + 8 H+ + 8 UDP C9H11N2O12P2 in the cytoplasm. Glycogenin self-glucosylation, no gene assigned.
- Primed glycogenin (glycogenin-8[1,4-Glc]) + 3 UDPglucose -> Glycogen, structure 1 (glycogenin-11[1,4-Glc]) + 3 H+ + 3 UDP C9H11N2O12P2 in the cytoplasm. Glycogen synthase (ggn -> glygn1), no gene assigned.
- Glycogen, structure 1 (glycogenin-11[1,4-Glc]) -> Glycogen, structure 2 (glycogenin-1,6-{7[1,4-Glc], 4[1,4-Glc]}) in the cytoplasm. 1,4-alpha-glucan branching enzyme (glygn1 -> glygn2), no gene assigned.
- Glycogen, structure 2 (glycogenin-1,6-{7[1,4-Glc], 4[1,4-Glc]}) + 3 Phosphate -> Phosphorylase-limit dextrin (glycogenin-1,6{4[1,4-Glc], 4[1,4-Glc]}) + 3 D-Glucose 1-phosphate in the cytoplasm. Glycogen phosphorylase (glygn2 -> dxtrn), no gene assigned.
- Phosphorylase-limit dextrin (glycogenin-1,6{4[1,4-Glc], 4[1,4-Glc]}) + H2O -> glc-D + Glycogen, structure 3 (glycogenin-7[1,4-Glc]) in the cytoplasm. Glycogen debranching enzyme, no gene assigned.
- ATP C10H12N5O13P3 + glc-D -> ADP C10H12N5O10P2 + D-Glucose 6-phosphate + H+ in the cytoplasm. Hexokinase (D-glucose:ATP) (EC 2.7.1.1, 2.7.1.2), no gene assigned.
- D-Glucose 6-phosphate + NADP+ <-> 6-phospho-D-glucono-1,5-lactone + H+ + NADPH in the cytoplasm. Glucose 6-phosphate dehydrogenase (EC 1.1.1.363, 1.1.1.49), no gene assigned.
- 6-phospho-D-glucono-1,5-lactone + H2O -> 6-Phospho-D-gluconate + H+ in the cytoplasm. 6-phosphogluconolactonase (EC 3.1.1.31), no gene assigned.
- 6-Phospho-D-gluconate + NADP+ -> CO2 + NADPH + ru5p-D in the cytoplasm. Phosphogluconate dehydrogenase (EC 1.1.1.351, 1.1.1.44), no gene assigned.
- D-Glucose 6-phosphate -> mi1p-D in the cytoplasm. Myo Inositol 1 phosphate synthase (EC 5.5.1.4), no gene assigned.
- H2O + mi1p-D -> Myo-Inositol + Phosphate in the cytoplasm. Myo-inositol 1-phosphatase (EC 3.1.3.25), no gene assigned.
- D-Glucose 6-phosphate <-> D-Fructose 6-phosphate in the cytoplasm. Glucose-6-phosphate isomerase (EC 5.3.1.9), no gene assigned.
- D-Mannose 6-phosphate <-> D-Fructose 6-phosphate in the cytoplasm. Mannose-6-phosphate isomerase (EC 5.3.1.8), no gene assigned.
- ATP C10H12N5O13P3 + D-Fructose 6-phosphate -> ADP C10H12N5O10P2 + D-Fructose 1,6-bisphosphate + H+ in the cytoplasm. Phosphofructokinase (EC 2.7.1.11), no gene assigned.
- D-Fructose 1,6-bisphosphate + H2O -> D-Fructose 6-phosphate + Phosphate in the cytoplasm. Fructose-bisphosphatase (EC 3.1.3.11), no gene assigned.
- ATP C10H12N5O13P3 + D-Fructose 6-phosphate -> ADP C10H12N5O10P2 + D Fructose 2 6 bisphosphate C6H10O12P2 + H+ in the cytoplasm. 6 phosphofructo 2 kinase (EC 2.7.1.105), no gene assigned.
- D Fructose 2 6 bisphosphate C6H10O12P2 + H2O -> D-Fructose 6-phosphate + Phosphate in the cytoplasm. Fructose 2 6 bisphosphate 2 phosphatase (EC 3.1.3.46), no gene assigned.
- D-Glucose 1-phosphate <-> D-Glucose 6-phosphate in the cytoplasm. Phosphoglucomutase (EC 5.4.2.2, 5.4.2.5, 5.4.2.8), no gene assigned.
- glc-D + H+ + NADPH -> NADP+ + sbt-D in the cytoplasm. D sorbitol reductase (EC 1.1.1.19, 1.1.1.2, 1.1.1.21), no gene assigned.
- NAD+ + sbt-D -> D-Fructose + H+ + NADH in the cytoplasm. D sorbitol dehydrogenase  D fructose producing (EC 1.1.1.14, 1.1.1.15), no gene assigned.
- ATP C10H12N5O13P3 + D-Fructose -> ADP C10H12N5O10P2 + D-Fructose 6-phosphate + H+ in the cytoplasm. Hexokinase (D-fructose:ATP) (EC 2.7.1.1, 2.7.1.4), no gene assigned.
- ATP C10H12N5O13P3 + D-Fructose -> ADP C10H12N5O10P2 + D-Fructose 1-phosphate + H+ in the cytoplasm. Ketohexokinase (EC 2.7.1.3), no gene assigned.
- Glycogen, structure 3 (glycogenin-7[1,4-Glc]) + 7 H2O -> Tyr-ggn + 7 glc-D in the cytoplasm. Glycogen phosphorylase (amyls -> glc-D), no gene assigned.
- H2O + 2 NAD+ + UDPglucose -> 3 H+ + 2 NADH + UDP-D-glucuronate in the cytoplasm. UDPglucose 6-dehydrogenase (EC 1.1.1.22), no gene assigned.
- H2O + UDP-D-glucuronate -> D-Glucuronate 1-phosphate + 2 H+ + UMP C9H11N2O9P in the cytoplasm. UDPglucuronate uridine-monophosphohydrolase, no gene assigned.
- D-Glucuronate 1-phosphate + H2O -> D-Glucuronate + Phosphate in the cytoplasm. Glucuronate 1-phosphate phosphatase, no gene assigned.
- H2O + UDP-D-glucuronate -> D-Glucuronate + H+ + UDP C9H11N2O12P2 in the cytoplasm. UDP-glucuronate glucuronohydrolase (EC 2.4.1.17, 3.2.1), no gene assigned.
- H2O + UDPglucose -> D-Glucose 1-phosphate + 2 H+ + UMP C9H11N2O9P in the cytoplasm. UDP-glucose glucophosphohydrolase (EC 3.6.1.45, 3.6.1.8, 3.6.1.9), no gene assigned.
- Phosphatidylinositol (homo sapiens) + UDP-N-acetyl-D-glucosamine -> N-Acetyl-D-glucosaminylphosphatidylinositol + H+ + UDP C9H11N2O12P2 in the cytoplasm. Phosphatidylinositol N-acetylglucosaminyltransferase, no gene assigned.
- N-Acetyl-D-glucosaminylphosphatidylinositol + H2O -> Acetate + D-glucosaminylphosphatidylinositol in the cytoplasm. N-acetylglucosaminylphosphatidylinositol deacetylase (EC 3.5.1.89), no gene assigned.
- Acetate + ATP C10H12N5O13P3 + CoA -> Acetyl-CoA + AMP C10H12N5O7P + Diphosphate in the cytoplasm. Acetyl-CoA synthetase (EC 6.2.1.1), no gene assigned.
- 2 Acetyl-CoA -> Acetoacetyl-CoA + CoA in the cytoplasm. ACACT1, no gene assigned.
- Acetoacetate + ATP C10H12N5O13P3 + CoA <-> Acetoacetyl-CoA + AMP C10H12N5O7P + Diphosphate in the cytoplasm. Acetoacetyl-CoA:acetate CoA-transferase (EC 6.2.1.16), no gene assigned.
- 2 Acetyl-CoA <-> Acetoacetyl-CoA + CoA in the cytoplasm. Acetyl-CoA C-acetyltransferase (EC 2.3.1.9), no gene assigned.
- Acetoacetyl-CoA + Acetyl-CoA + H2O -> CoA + H+ + Hydroxymethylglutaryl CoA C27H39N7O20P3S in the cytoplasm. HMGCOASi, no gene assigned.
- Acetyl-CoA + ATP C10H12N5O13P3 + Bicarbonate -> ADP C10H12N5O10P2 + H+ + Malonyl CoA C24H33N7O19P3S + Phosphate in the cytoplasm. Acetyl-CoA carboxylase (EC 6.4.1.2), no gene assigned.
- 3 H+ + Malonyl CoA C24H33N7O19P3S + 2 NADPH + Octanoyl-CoA (n-C8:0CoA) -> CO2 + CoA + Decanoyl-CoA (n-C10:0CoA) + H2O + 2 NADP+ in the cytoplasm. Fatty acyl CoA synthase  n C100CoA (EC 2.3.1.86), no gene assigned.
- Decanoyl-CoA (n-C10:0CoA) + 3 H+ + Malonyl CoA C24H33N7O19P3S + 2 NADPH -> CO2 + CoA + Dodecanoyl-CoA (n-C12:0CoA) + H2O + 2 NADP+ in the cytoplasm. Fatty acyl CoA synthase  n C120CoA (EC 2.3.1.86), no gene assigned.
- Dodecanoyl-CoA (n-C12:0CoA) + 3 H+ + Malonyl CoA C24H33N7O19P3S + 2 NADPH -> CO2 + CoA + H2O + 2 NADP+ + Tetradecanoyl-CoA (n-C14:0CoA) in the cytoplasm. Fatty acyl CoA synthase  n C140CoA (EC 2.3.1.86), no gene assigned.
- Tetradecanoyl-CoA (n-C14:0CoA) -> 0.875 R group 1 Coenzyme A homo sapiens in the cytoplasm. R group artificial flux, no gene assigned.
- R group 1 Coenzyme A homo sapiens -> Rtotalcoa c in the cytoplasm. R total flux, no gene assigned.
- Rtotal c + CoA <-> Rtotalcoa c in the cytoplasm. R group coenzyme a ligase, no gene assigned.
- Rtotalcoa c <-> Palmitoyl-CoA (n-C16:0CoA) in the cytoplasm. R group to palmitate conversion, no gene assigned.
- Palmitoyl-CoA (n-C16:0CoA) -> R group 1 Coenzyme A homo sapiens in the cytoplasm. R group artificial flux, no gene assigned.
- R group 1 Coenzyme A homo sapiens + R group 2 Coenzyme A homo sapiens -> 2 Rtotal3coa c in the cytoplasm. R total flux 3 position, no gene assigned.
- R total 3 position + CoA <-> Rtotal3coa c in the cytoplasm. R group coenzyme a ligase, no gene assigned.
- Rtotal3coa c <-> Palmitoyl-CoA (n-C16:0CoA) in the cytoplasm. R group to palmitate conversion, no gene assigned.
- Rtotal2coa c <-> Palmitoyl-CoA (n-C16:0CoA) in the cytoplasm. R group to palmitate conversion, no gene assigned.
- H+ + NADH + O2 + Palmitoyl-CoA (n-C16:0CoA) -> 2 H2O + Hexadecenoyl-CoA (n-C16:1CoA) + NAD+ in the cytoplasm. Palmitoyl-CoA desaturase (n-C16:0CoA -> n-C16:1CoA), no gene assigned.
- ATP C10H12N5O13P3 + CoA + Hexadecenoate (n-C16:1) <-> AMP C10H12N5O7P + Hexadecenoyl-CoA (n-C16:1CoA) + Diphosphate in the cytoplasm. Fatty acid  CoA ligase  hexadecenoate, no gene assigned.
- 3 H+ + Malonyl CoA C24H33N7O19P3S + 2 NADPH + Palmitoyl-CoA (n-C16:0CoA) -> CO2 + CoA + H2O + 2 NADP+ + Stearoyl-CoA (n-C18:0CoA) in the cytoplasm. Fatty acyl CoA synthase  n C180CoA (EC 2.3.1.86), no gene assigned.
- Stearoyl-CoA (n-C18:0CoA) -> 1.125 R group 3 Coenzyme A homo sapiens in the cytoplasm. R group artificial flux, no gene assigned.
- R group 3 Coenzyme A homo sapiens -> Rtotalcoa c in the cytoplasm. R total flux, no gene assigned.
- Rtotalcoa c + Sphinganine C18H40NO2 -> CoA + Dihydroceramide (homo sapiens) + H+ in the cytoplasm. Dihydrosphingosine N-acyltransferase, no gene assigned.
- Dihydroceramide (homo sapiens) + NADP+ -> Ceramide (homo sapiens) + H+ + NADPH in the cytoplasm. Dihydroceramide desaturase, no gene assigned.
- ATP C10H12N5O13P3 + Ceramide (homo sapiens) -> ADP C10H12N5O10P2 + Ceramide 1-phosphate + H+ in the cytoplasm. Ceramide kinase, no gene assigned.
- Ceramide (homo sapiens) + Phosphatidylcholine (homo sapiens) -> Diacylglycerol (homo sapiens) + Sphingomyelin (homo sapiens) in the cytoplasm. Sphingomyelin synthase (homo sapiens), no gene assigned.
- CDPcholine C14H25N4O11P2 + Diacylglycerol (homo sapiens) -> CMP C9H12N3O8P + H+ + Phosphatidylcholine (homo sapiens) in the cytoplasm. Choline phosphotransferase, no gene assigned.
- Phosphatidylcholine (homo sapiens) + retinol-cis-11 -> 11-cis-retfa + Lysophosphatidylcholine (homo sapiens) in the cytoplasm. Lecithin retinol acyltransferase (11-cis), no gene assigned.
- 11-cis-retfa + H2O -> R total 2 position + H+ + retinol-cis-11 in the cytoplasm. Retinyl ester hydrolase (11-cis), no gene assigned.
- R total 2 position + CoA <-> Rtotal2coa c in the cytoplasm. R group coenzyme a ligase, no gene assigned.
- Rtotal2coa c + Lysophosphatidic acid (homo sapiens) -> CoA + Phosphatidic acid (homo sapiens) in the cytoplasm. 1-acylglycerol-3-phosphate O-acyltransferase 1, no gene assigned.
- ATP C10H12N5O13P3 + Diacylglycerol (homo sapiens) <-> ADP C10H12N5O10P2 + H+ + Phosphatidic acid (homo sapiens) in the cytoplasm. Diacylglycerol phosphate kinase (homo sapiens), no gene assigned.
- H2O + Phosphatidic acid (homo sapiens) -> Diacylglycerol (homo sapiens) + Phosphate in the cytoplasm. Phosphatidic acid phosphatase, no gene assigned.
- Rtotal3coa c + Diacylglycerol (homo sapiens) -> CoA + Triacylglycerol (homo sapiens) in the cytoplasm. Diacylglycerol acyltransferase, no gene assigned.
- H2O + Triacylglycerol (homo sapiens) -> R total 3 position + Diacylglycerol (homo sapiens) + H+ in the cytoplasm. Lipase, no gene assigned.
- Diacylglycerol (homo sapiens) + H2O -> Rtotal c + H+ + Monoacylglycerol 2 (homo sapiens) in the cytoplasm. Lipase, no gene assigned.
- H2O + Monoacylglycerol 2 (homo sapiens) -> R total 2 position + Glycerol + H+ in the cytoplasm. Lipase, no gene assigned.
- ATP C10H12N5O13P3 + Glycerol -> ADP C10H12N5O10P2 + Glycerol 3-phosphate + H+ in the cytoplasm. Glycerol kinase (EC 2.7.1.30), no gene assigned.
- Rtotalcoa c + Glycerol 3-phosphate -> Lysophosphatidic acid (homo sapiens) + CoA in the cytoplasm. Glycerol-3-phosphate acyltransferase, no gene assigned.
- CDP diacylglycerol (homo sapiens) + Glycerol 3-phosphate -> CMP C9H12N3O8P + H+ + Phosphatidyl glycerol phosphate (homo sapiens) in the cytoplasm. Phosphatidyl-CMP: glycerophosphate phosphatidyltransferase, no gene assigned.
- H2O + Phosphatidyl glycerol phosphate (homo sapiens) -> Phosphatidylglycerol (homo sapiens) + Phosphate in the cytoplasm. Phosphatidylglycerol phosphate phosphatase (homo sapiens), no gene assigned.
- Rtotalcoa c + Monoacylglycerol 2 (homo sapiens) -> CoA + Diacylglycerol (homo sapiens) in the cytoplasm. Monoacylglycerol acyltransferase, no gene assigned.
- Rtotal2coa c + All-trans-Retinol -> CoA + Fatty acid retinol in the cytoplasm. Retinol acyltransferase, no gene assigned.
- H2O + Fatty acid retinol -> R total 2 position + H+ + All-trans-Retinol in the cytoplasm. Retinyl ester hydrolase, no gene assigned.
- NAD+ + All-trans-Retinol <-> H+ + NADH + All-trans-Retinal in the cytoplasm. Retinol dehydrogenase (all-trans) (EC 1.1.1.1, 1.1.1.105), no gene assigned.
- H2O + NAD+ + All-trans-Retinal <-> 2 H+ + NADH + Retinoate in the cytoplasm. Retinal dehydrogenase (EC 1.2.1.36), no gene assigned.
- Retinoate <-> 13-cis-retn in the cytoplasm. 13-cis-retinoic acid isomerase, no gene assigned.
- H2O + NAD+ + retinal-cis-13 <-> 13-cis-retn + 2 H+ + NADH in the cytoplasm. Retinal dehydrogenase, no gene assigned.
- ATP C10H12N5O13P3 + CoA + Retinoate -> AMP C10H12N5O7P + Diphosphate + Retncoa c in the cytoplasm. Retinoyl CoA formation, no gene assigned.
- H2O + NADP+ + All-trans-Retinal -> 2 H+ + NADPH + Retinoate in the cytoplasm. Retinal dehydrogenase (NADPH), no gene assigned.
- All-trans-Retinal <-> retinal-11-cis in the cytoplasm. Retinal isomerase (11-cis) (EC 5.2.1.3), no gene assigned.
- NAD+ + retinol-cis-11 <-> H+ + NADH + retinal-11-cis in the cytoplasm. Retinol dehydrogenase (11-cis,NADH) (EC 1.1.1.315), no gene assigned.
- All-trans-Retinal <-> retinal-cis-9 in the cytoplasm. Retinal isomerase (9-cis), no gene assigned.
- NAD+ + retinol-9-cis <-> H+ + NADH + retinal-cis-9 in the cytoplasm. Retinol dehydrogenase (9-cis,NADH) (EC 1.1.1.315), no gene assigned.
- NADP+ + All-trans-Retinol -> H+ + NADPH + All-trans-Retinal in the cytoplasm. Retinol dehydrogenase (all-trans,NADPH) (EC 1.1.1.-, 1.1.1.300), no gene assigned.
- All-trans-Retinol <-> retinol-cis-11 in the cytoplasm. Retinol isomerase (11-cis) (EC 5.2.1.7), no gene assigned.
- NADP+ + retinol-cis-11 -> H+ + NADPH + retinal-11-cis in the cytoplasm. Retinol dehydrogenase (11-cis,NADPH) (EC 1.1.1.-), no gene assigned.
- All-trans-Retinol <-> retinol-9-cis in the cytoplasm. Retinol isomerase (9-cis), no gene assigned.
- Phosphatidylcholine (homo sapiens) + retinol-9-cis -> 9-cis-retfa + Lysophosphatidylcholine (homo sapiens) in the cytoplasm. Lecithin retinol acyltransferase (9-cis), no gene assigned.
- 9-cis-retfa + H2O -> R total 2 position + H+ + retinol-9-cis in the cytoplasm. Retinyl ester hydrolase (9-cis), no gene assigned.
- NADP+ + retinol-9-cis -> H+ + NADPH + retinal-cis-9 in the cytoplasm. Retinol dehydrogenase (9-cis,NADPH) (EC 1.1.1.-), no gene assigned.
- H2O + Lysophosphatidylcholine (homo sapiens) -> Rtotal c + Sn-Glycero-3-phosphocholine + H+ in the cytoplasm. Lysophospholipase, no gene assigned.
- Sn-Glycero-3-phosphocholine + H2O -> Choline C5H14NO + Glycerol 3-phosphate + H+ in the cytoplasm. Glycerophosphodiester phosphodiesterase (Glycerophosphocholine) (EC 3.1.4.2, 3.1.4.46), no gene assigned.
- All-trans-Retinol <-> retinol-cis-13 in the cytoplasm. Retinol isomerase (13-cis), no gene assigned.
- NAD+ + retinol-cis-13 <-> H+ + NADH + retinal-cis-13 in the cytoplasm. Retinol dehydrogenase (13-cis,NADH), no gene assigned.
- H2O + NADP+ + retinal-cis-13 -> 13-cis-retn + 2 H+ + NADPH in the cytoplasm. Retinal dehydrogenase (NADPH), no gene assigned.
- H2O + Phosphatidylcholine (homo sapiens) -> Choline C5H14NO + H+ + Phosphatidic acid (homo sapiens) in the cytoplasm. Choline phosphatase, no gene assigned.
- H2O + Phosphatidylcholine (homo sapiens) -> R total 2 position + H+ + Lysophosphatidylcholine (homo sapiens) in the cytoplasm. Phospholipase A2, no gene assigned.
- H2O + Sphingomyelin (homo sapiens) -> Rtotal c + Sphingosylphosphorylcholine (homo sapiens) in the cytoplasm. Sphingomyelin deacylase, no gene assigned.
- H2O + Sphingosylphosphorylcholine (homo sapiens) -> Choline phosphate C5H13NO4P + H+ + Sphingosine cytosol in the cytoplasm. Sphingomyelinase, no gene assigned.
- ATP C10H12N5O13P3 + Sphingosine cytosol -> ADP C10H12N5O10P2 + H+ + Sphingosine 1-phosphate in the cytoplasm. Sphingosine kinase (EC 2.7.1.91), no gene assigned.
- Dihydroceramide (homo sapiens) + FAD -> Ceramide (homo sapiens) + FADH2 in the cytoplasm. Dihydroceramide desaturase, no gene assigned.
- H+ + NADH + O2 + Stearoyl-CoA (n-C18:0CoA) -> 2 H2O + NAD+ + Octadecenoyl-CoA (n-C18:1CoA) in the cytoplasm. Stearoyl-CoA desaturase (n-C18:0CoA -> n-C18:1CoA), no gene assigned.
- H+ + NADH + O2 + Octadecenoyl-CoA (n-C18:1CoA) -> 2 H2O + Linoelaidyl coenzyme A + NAD+ in the cytoplasm. Fatty acyl-CoA desaturase (n-C18:1CoA -> n-C18:2CoA), no gene assigned.
- ATP C10H12N5O13P3 + CoA + Linoelaidic acid (all trans C18:2) <-> AMP C10H12N5O7P + Linoelaidyl coenzyme A + Diphosphate in the cytoplasm. Fatty-acid--CoA ligase, no gene assigned.
- H+ + NADH + O2 + Stearoyl-CoA (n-C18:0CoA) -> 2 H2O + NAD+ + Vaccenyl coenzyme A in the cytoplasm. Stearoyl-CoA desaturase (n-C18:0CoA -> n-C18:1CoA), no gene assigned.
- H+ + NADH + O2 + Vaccenyl coenzyme A -> 2 H2O + Linoelaidyl coenzyme A + NAD+ in the cytoplasm. Fatty acyl-CoA desaturase (n-C18:1CoA -> n-C18:2CoA), no gene assigned.
- ATP C10H12N5O13P3 + CoA + Vaccenic acid <-> AMP C10H12N5O7P + Diphosphate + Vaccenyl coenzyme A in the cytoplasm. Fatty-acid--CoA ligase, no gene assigned.
- H+ + NADH + O2 + Stearoyl-CoA (n-C18:0CoA) -> 2 H2O + NAD+ + Trans-Octadec-2-enoyl-CoA in the cytoplasm. Stearoyl-CoA desaturase (n-C18:0CoA -> n-C18:1CoA), no gene assigned.
- H+ + NADH + O2 + Trans-Octadec-2-enoyl-CoA -> 2 H2O + Linoelaidyl coenzyme A + NAD+ in the cytoplasm. Fatty acyl-CoA desaturase (n-C18:1CoA -> n-C18:2CoA), no gene assigned.
- ATP C10H12N5O13P3 + CoA + Elaidic acid <-> AMP C10H12N5O7P + Trans-Octadec-2-enoyl-CoA + Diphosphate in the cytoplasm. Fatty-acid--CoA ligase, no gene assigned.
- D-glucosaminylphosphatidylinositol + Palmitoyl-CoA (n-C16:0CoA) -> CoA + Glucosaminyl-acylphosphatidylinositol in the cytoplasm. Glucosaminylphosphatidyl inositol acetyltransferase, no gene assigned.
- H+ + Palmitoyl-CoA (n-C16:0CoA) + ser-L -> 3 Dehydrosphinganine C18H38NO2 + CO2 + CoA in the cytoplasm. Serine C palmitoyltransferase (EC 2.3.1.50), no gene assigned.
- 3 Dehydrosphinganine C18H38NO2 + H+ + NADPH -> NADP+ + Sphinganine C18H40NO2 in the cytoplasm. 3 Dehydrosphinganine reductase (EC 1.1.1.102), no gene assigned.
- ATP C10H12N5O13P3 + Sphinganine C18H40NO2 -> ADP C10H12N5O10P2 + H+ + Sphinganine 1 phosphate C18H39NO5P in the cytoplasm. Sphingolipid long chain base kinase  sphinganine (EC 2.7.1.91), no gene assigned.
- R group 1 Coenzyme A homo sapiens + Chsterol c -> CoA + Cholesterol ester in the cytoplasm. Sterol O-acyltransferase (acyl-Coenzyme A: cholesterol acyltransferase) 1, no gene assigned.
- 3 H+ + Malonyl CoA C24H33N7O19P3S + 2 NADPH + Tetradecanoyl-CoA (n-C14:0CoA) -> CO2 + CoA + H2O + 2 NADP+ + Palmitoyl-CoA (n-C16:0CoA) in the cytoplasm. Fatty acyl CoA synthase  n C160CoA (EC 2.3.1.86), no gene assigned.
- Acetyl-CoA + 9 H+ + 3 Malonyl CoA C24H33N7O19P3S + 6 NADPH -> 3 CO2 + 3 CoA + 3 H2O + 6 NADP+ + Octanoyl-CoA (n-C8:0CoA) in the cytoplasm. Fatty acyl CoA synthase  n C80CoA   lumped reaction (EC 2.3.1.86), no gene assigned.
- Acetyl-CoA + 20 H+ + 7 Malonyl CoA C24H33N7O19P3S + 14 NADPH -> 7 CO2 + 8 CoA + 6 H2O + Hexadecanoate (n-C16:0) + 14 NADP+ in the cytoplasm. B-ketoacyl synthetase (palmitate, n-C16:0) (EC 2.3.1.41, 2.3.1.85), no gene assigned.
- ATP C10H12N5O13P3 + CoA + Hexadecanoate (n-C16:0) -> AMP C10H12N5O7P + Palmitoyl-CoA (n-C16:0CoA) + Diphosphate in the cytoplasm. FACOAL160i, no gene assigned.
- H+ + Malonyl CoA C24H33N7O19P3S -> Acetyl-CoA + CO2 in the cytoplasm. Malonyl-CoA Decarboxylase cytoplasmic (EC 4.1.1.9), no gene assigned.
- Acetyl-CoA + H2O -> Acetate + CoA + H+ in the cytoplasm. ACOAHi, no gene assigned.
- ACP + Acetyl-CoA <-> Acetyl-ACP + CoA in the cytoplasm. Acetyl-CoA ACP transacylase (EC 2.3.1.-, 2.3.1.179, 2.3.1.180), no gene assigned.
- Acetyl-CoA + GD3 (homo sapiens) -> CoA + 9-O-Acetylated GD3 (homo sapiens) in the cytoplasm. Ganglioside O-acetylation, no gene assigned.
- Acetyl-CoA + GT3 (homo sapiens) -> CoA + 9-O-Acetylated GT3 (homo sapiens) in the cytoplasm. Ganglioside O-acetylation, no gene assigned.
- Acetyl-CoA + 1-alkyl 2-lysoglycerol 3-phosphocholine -> CoA + 1-alkyl 2-acteylglycerol 3-phosphocholine (homo sapiens) in the cytoplasm. Alkyl glycerol phosphocholine acetyl transferase, no gene assigned.
- H2O + 1-alkyl 2-acteylglycerol 3-phosphocholine (homo sapiens) -> Acetate + 1-alkyl 2-lysoglycerol 3-phosphocholine + H+ in the cytoplasm. Platelet-activating factor acetylhydrolase, no gene assigned.
- Acetyl-CoA + Serotonin -> N-Acetylserotonin + CoA + H+ in the cytoplasm. Acetyl-CoA:aralkylamine N-acetyltransferase (EC 2.3.1.87), no gene assigned.
- ACP + Malonyl CoA C24H33N7O19P3S <-> CoA + Malonyl-[acyl-carrier protein] in the cytoplasm. Malonyl-CoA-ACP transacylase (EC 2.3.1.-, 2.3.1.0, 2.3.1.39), no gene assigned.
- UDP-N-acetyl-D-glucosamine <-> UDP-N-acetyl-D-galactosamine in the cytoplasm. UDP N acetylglucosamine 4 epimerase (EC 5.1.3.2, 5.1.3.7), no gene assigned.
- D-Glucosamine 6-phosphate + H2O -> D-Fructose 6-phosphate + Ammonium in the cytoplasm. Glucosamine-6-phosphate deaminase (EC 3.5.99.6), no gene assigned.
- Glycolaldehyde + H2O + NAD+ -> Glycolate C2H3O3 + 2 H+ + NADH in the cytoplasm. Glycolaldehyde dehydrogenase (EC 1.2.1.21), no gene assigned.
- ATP C10H12N5O13P3 + D-Glyceraldehyde -> ADP C10H12N5O10P2 + Glyceraldehyde 3-phosphate + H+ in the cytoplasm. Triokinase (EC 2.7.1.28), no gene assigned.
- 5,6-dihydrouracil + NADP+ <-> H+ + NADPH + Uracil in the cytoplasm. Dihydrouracil dehydrogenase (NADP) (EC 1.3.1.2), no gene assigned.
- ATP C10H12N5O13P3 + Cytidine -> ADP C10H12N5O10P2 + CMP C9H12N3O8P + H+ in the cytoplasm. ATP:cytidine 5'-phosphotransferase (EC 2.7.1.213, 2.7.1.48), no gene assigned.
- ATP C10H12N5O13P3 + Phosphatidylinositol (homo sapiens) -> ADP C10H12N5O10P2 + H+ + 1-Phosphatidyl-1D-myo-inositol 3-phosphate (Homo sapiens) in the cytoplasm. Phosphatidylinositol 3-kinase, no gene assigned.
- ATP C10H12N5O13P3 + 1-Phosphatidyl-1D-myo-inositol 3-phosphate (Homo sapiens) -> ADP C10H12N5O10P2 + H+ + Phosphatidylinositol-3,4-bisphosphate (Homo sapiens) in the cytoplasm. Phosphatidylinositol 3-phosphate 4-kinase, no gene assigned.
- ATP C10H12N5O13P3 + Phosphatidylinositol-3,4-bisphosphate (Homo sapiens) -> ADP C10H12N5O10P2 + H+ + Phosphatidylinositol-3,4,5-trisphosphate (Homo sapiens) in the cytoplasm. Phosphatidylinositol 3,4-bisphosphate 5-kinase, no gene assigned.
- H2O + Phosphatidylinositol-3,4,5-trisphosphate (Homo sapiens) -> Phosphatidylinositol-3,4-bisphosphate (Homo sapiens) + Phosphate in the cytoplasm. Phosphatidylinositol-3,4,5-trisphosphate 5-phosphatase, no gene assigned.
- ATP C10H12N5O13P3 + 1-Phosphatidyl-1D-myo-inositol 3-phosphate (Homo sapiens) -> ADP C10H12N5O10P2 + H+ + Phosphatidylinositol-3,5-bisphosphate (Homo sapiens) in the cytoplasm. Phosphatidylinositol 3-phosphate 5-kinase, no gene assigned.
- H2O + Phosphatidylinositol-3,5-bisphosphate (Homo sapiens) -> 1-Phosphatidyl-1D-myo-inositol 5-phosphate (Homo sapiens) + Phosphate in the cytoplasm. Phosphatidylinositol-3,5-bisphosphate 3-phosphatase, no gene assigned.
- ATP C10H12N5O13P3 + 1-Phosphatidyl-1D-myo-inositol 5-phosphate (Homo sapiens) -> ADP C10H12N5O10P2 + H+ + Phosphatidylinositol-3,5-bisphosphate (Homo sapiens) in the cytoplasm. Phosphatidylinositol-5-phosphate 3-kinase, no gene assigned.
- ATP C10H12N5O13P3 + 1-Phosphatidyl-1D-myo-inositol 5-phosphate (Homo sapiens) -> ADP C10H12N5O10P2 + H+ + Phosphatidylinositol 4,5-bisphosphate (Homo sapiens) in the cytoplasm. Phosphatidylinositol-5-phosphate 4-kinase, no gene assigned.
- ATP C10H12N5O13P3 + Phosphatidylinositol 4,5-bisphosphate (Homo sapiens) -> ADP C10H12N5O10P2 + H+ + Phosphatidylinositol-3,4,5-trisphosphate (Homo sapiens) in the cytoplasm. Phosphatidylinositol 4,5-bisphosphate 3-kinase, no gene assigned.
- H2O + Phosphatidylinositol 4,5-bisphosphate (Homo sapiens) -> 1-Phosphatidyl-1D-myo-inositol 5-phosphate (Homo sapiens) + Phosphate in the cytoplasm. Phosphatidylinositol-4,5-bisphosphate 4-phosphatase, no gene assigned.
- H2O + Phosphatidylinositol 4,5-bisphosphate (Homo sapiens) -> 1-Phosphatidyl-1D-myo-inositol 4-phosphate (Homo sapiens) + Phosphate in the cytoplasm. Phosphatidylinositol-4,5-bisphosphate 5-phosphatase, no gene assigned.
- ATP C10H12N5O13P3 + 1-Phosphatidyl-1D-myo-inositol 4-phosphate (Homo sapiens) -> ADP C10H12N5O10P2 + H+ + Phosphatidylinositol-3,4-bisphosphate (Homo sapiens) in the cytoplasm. Phosphatidylinositol 4-phosphate 3-kinase, no gene assigned.
- ATP C10H12N5O13P3 + 1-Phosphatidyl-1D-myo-inositol 4-phosphate (Homo sapiens) -> ADP C10H12N5O10P2 + H+ + Phosphatidylinositol 4,5-bisphosphate (Homo sapiens) in the cytoplasm. Phosphatidylinositol 4-phosphate 5-kinase, no gene assigned.
- H2O + Phosphatidylinositol 4,5-bisphosphate (Homo sapiens) -> Diacylglycerol (homo sapiens) + H+ + 1D myo Inositol 1 4 5 trisphosphate C6H9O15P3 in the cytoplasm. Phosphatidylinositol 4,5-bisphosphate phospholipase C, no gene assigned.
- ATP C10H12N5O13P3 + 1D myo Inositol 1 4 5 trisphosphate C6H9O15P3 -> ADP C10H12N5O10P2 + H+ + 1D myo Inositol 1 3 4 5 tetrakisphosphate C6H8O18P4 in the cytoplasm. Inositol-1,4,5-trisphosphate 3-kinase, no gene assigned.
- H2O + 1D myo Inositol 1 3 4 5 tetrakisphosphate C6H8O18P4 -> 1D-myo-Inositol 1,3,4-trisphosphate + Phosphate in the cytoplasm. D-myo-Inositol 1,3,4,5-tetrakisphosphate 5-phosphohydrolase, no gene assigned.
- H2O + 1D-myo-Inositol 1,3,4-trisphosphate -> 1D-myo-Inositol 1,3-bisphosphate + Phosphate in the cytoplasm. Inositol-1,3,4-trisphosphate 4-phosphatase (EC 3.1.3.66), no gene assigned.
- H2O + 1D-myo-Inositol 1,3-bisphosphate -> mi1p-D + Phosphate in the cytoplasm. Inositol-1,3-bisphosphate 3-phosphatase (EC 3.1.3.64), no gene assigned.
- ATP C10H12N5O13P3 + 1D-myo-Inositol 1,3,4-trisphosphate -> ADP C10H12N5O10P2 + H+ + 1D-myo-Inositol 1,3,4,6-tetrakisphosphate in the cytoplasm. ATP:1D-myo-inositol-1,3,4-trisphosphate 6-phosphotransferase (EC 2.7.1.159), no gene assigned.
- H2O + 1D-myo-Inositol 1,3,4-trisphosphate -> 1D-myo-Inositol 3,4-bisphosphate + Phosphate in the cytoplasm. D-myo-Inositol 1,3,4-trisphosphate 1-phosphohydrolase (EC 3.1.3.57), no gene assigned.
- H2O + 1D-myo-Inositol 3,4-bisphosphate -> mi3p-D + Phosphate in the cytoplasm. D-myo-Inositol-3,4-bisphosphate 4-phosphohydrolase (EC 3.1.3.66), no gene assigned.
- H2O + mi3p-D -> Myo-Inositol + Phosphate in the cytoplasm. 1D-myo-Inositol 3-phosphate phosphohydrolase (EC 3.1.3.25), no gene assigned.
- H2O + 1D myo Inositol 1 4 5 trisphosphate C6H9O15P3 -> 1D-myo-Inositol 1,4-bisphosphate + Phosphate in the cytoplasm. D-myo-Inositol-1,4,5-trisphosphate 5-phosphohydrolase, no gene assigned.
- H2O + 1D-myo-Inositol 1,4-bisphosphate -> mi1p-D + Phosphate in the cytoplasm. Inositol-1,4-bisphosphate 4-phosphatase, no gene assigned.
- H2O + 1D-myo-Inositol 1,4-bisphosphate -> mi4p-D + Phosphate in the cytoplasm. D-myo-Inositol-1,4-bisphosphate 1-phosphohydrolase (EC 3.1.3.57), no gene assigned.